Drug: Fenpiprane (INN)
KEGG drug D07091

Properties:
  Formula: C20H25N
  Exact mass: 279.1987
  Mol weight: 279.42

Efficacy:
  Prokinetic

Classification:
  Anatomical Therapeutic Chemical (ATC) classification > A ALIMENTARY TRACT AND METABOLISM > A03 DRUGS FOR FUNCTIONAL GASTROINTESTINAL DISORDERS > A03A DRUGS FOR FUNCTIONAL GASTROINTESTINAL DISORDERS > A03AX Other drugs for functional gastrointestinal disorders > A03AX01 Fenpiprane

Comment:
  ATC code: A03AX01

Cross-references:
  CAS: 3540-95-2
  PubChem: 51091432
  LigandBox: D07091
  NIKKAJI: J7.959F
